FAM90A13 (Homo sapiens): relations recorded in Comparative Toxicogenomics Database

FAM90A13 is affected by benzo[a]pyrene [PMID 27901495].